Regulon: PipR regulon
Species: Streptococcus pyogenes M1 GAS
Database: RegPrecise 3
Biological process: Phage infection protein
Regulator family: TetR
Regulator locus tag: SPy2177
Regulog: PipR - Streptococcaceae
Regulator type: Transcription factor
Size: 2 genes in 2 operons
Method: comparative genomics reconstruction; positions are relative to the first gene's start codon

Regulated operons:
- pip. Sites: TTTAGACATAATGTCCAAA at -110 (score 6.2); TTTGAACAGTATGTCCATT at -31 (score 5.4). Genes: pip (SPy2176): Phage infection protein.
- pipR. Sites: AATGGACATACTGTTCAAA at -122 (score 5.4); TTTGGACATTATGTCTAAA at -43 (score 6.2). Genes: pipR (SPy2177): Transcriptional regulator, TetR family.
